elongation factor P hydroxylase
KEGG ortholog K09906
Symbol: epmC
EC: 1.14.-.-

Functional classification
- KEGG Orthology (KO) > Brite Hierarchies > Protein families: genetic information processing > Translation factors
- Translation factors > Prokaryotic type > Elongation factors

Genes in model organisms
- Escherichia coli K-12 MG1655: epmC

Cross-references
- COG: COG3101

References
- Peil L et al. Lys34 of translation elongation factor EF-P is hydroxylated by YfcM. Nat Chem Biol 8:695-7 (2012) PMID:22706199
